# GHRH-GHSR1a complex

Organism: Homo sapiens
Source: CORUM
Cell line: HEK-GHSR1a cells
Purification: cross-linking study
Reference: PMID 19088192

GHRH specifically binds to the ghrelin receptor GHS-R1a, increasing the binding capacity of its natural ligand. This binding activates the signaling route of inositol phosphate, leading to an intracellular calcium rise, and finally leads to a GHRH-mediated ghrelin receptor endocytosis.GHRH augments the maximal response to ghrelin in respect to inositol phosphates turnover through Gq-associated signal transduction that increases the potency of ghrelin, at least on intracellular calcium rise. GHRH is able to bind to the ghrelin receptor and does not compete for binding against ghrelin. Instead, GHRH increases the affinity of ghrelin, displaying positive binding cooperativity (PMID: 19088192). GHSR is alternatively spliced, the splice variant in this complex is variant 1a.

Subunits (2):
- GHRH (growth hormone releasing hormone): Somatoliberin
- GHSR (growth hormone secretagogue receptor): Growth hormone secretagogue receptor type 1

Functions: G protein-coupled receptor internalization; G protein-coupled receptor signaling pathway; calcium ion homeostasis
